# Intervertebral disc disease
KEGG disease H02539
Category: Musculoskeletal disease

Intervertebral disc degeneration (IDD) is a common musculoskeletal disease associated with genetic factors.

[Genes]
- COL11A1 (collagen type XI alpha 1 chain)
- COL9A3 (collagen type IX alpha 3 chain)
- THBS2 (thrombospondin 2)
- ASPN (asporin)
- CILP (cartilage intermediate layer protein)

[Pathways]
- Cytoskeleton in muscle cells (hsa04820)
- Integrin signaling (hsa04518)
- Focal adhesion (hsa04510)
- PI3K-Akt signaling pathway (hsa04151)
- ECM-receptor interaction (hsa04512)

[Networks]
- Cytoskeleton in muscle cells (nt06539)
- Integrin signaling (nt06548)

[Subgroups]
- Lumbar disc disease

[Classification]
- Human diseases in ICD-11 classification > 15 Diseases of the musculoskeletal system or connective tissue > Conditions associated with the spine > Degenerative condition of spine > FA80  Intervertebral disc degeneration
- Pathway-based classification of diseases > Cellular processes > nt06548  Integrin signaling
- Pathway-based classification of diseases > Cellular processes > nt06539  Cytoskeleton in muscle cells

[Cross-references]
- ICD-11: FA80
- MeSH: D055959
- OMIM: 603932

[References]
- Huang D et al. Association of COL9A3 trp3 polymorphism with intervertebral disk degeneration: a meta-analysis. BMC Musculoskelet Disord 19:381 (2018) doi:10.1186/s12891-018-2297-y
- Mio F et al. A functional polymorphism in COL11A1, which encodes the alpha 1 chain of type XI collagen, is associated with susceptibility to lumbar disc herniation. Am J Hum Genet 81:1271-7 (2007) doi:10.1086/522377
- Hirose Y et al. A functional polymorphism in THBS2 that affects alternative splicing and MMP binding is associated with lumbar-disc herniation. Am J Hum Genet 82:1122-9 (2008) doi:10.1016/j.ajhg.2008.03.013
- Song YQ et al. Association of the asporin D14 allele with lumbar-disc degeneration in Asians. Am J Hum Genet 82:744-7 (2008) doi:10.1016/j.ajhg.2007.12.017
- Seki S et al. A functional SNP in CILP, encoding cartilage intermediate layer protein, is associated with susceptibility to lumbar disc disease. Nat Genet 37:607-12 (2005) doi:10.1038/ng1557
